Organism: Metamycoplasma hominis (Mycoplasma hominis)

Sub-pathway: D-glyceraldehyde 3-phosphate and acetaldehyde from 2-deoxy-alpha-D-ribose 1-phosphate
Step 2 of 2: Deoxyribose-phosphate aldolase, gene deoC, UniProt P43048, EC 4.1.2.4
  2-deoxy-D-ribose 5-phosphate = D-glyceraldehyde 3-phosphate + acetaldehyde [RHEA:12821]
  Location: Cytoplasm
  Evidence for the pathway: by sequence model

Pathway: 2-deoxy-D-ribose 1-phosphate degradation (carbohydrate degradation) in Metamycoplasma hominis (Mycoplasma hominis).
